Pathway figure: Proposed signal transduction pathways in nodose ganglia following receptor activation with leptin and cholecystokinin-8 (CCK-8)
Paper: Vagal Control of Satiety and Hormonal Regulation of Appetite. Chung Owyang, et al. J Neurogastroenterol Motil. 2011 Oct;17(4):338-348. PMC3228973, F4
Possible Homo sapiens genes, matched automatically to the figure's text: CCKAR, JAK2, SRC, RHOA

Caption: Proposed signal transduction pathways in nodose ganglia following receptor activation with leptin and cholecystokinin-8 (CCK-8). There are 2 potential pathways for phosphorylation of signal transducer and activator of transcription 3 (STAT3). Leptin activates Janus kinase-2 phosphorylation at tyrosine 1138, which directly phosphorylates STAT3, or leptin activates phophoinositide 3-kinase (PI3K) via the insulin receptor substrate, leading to STAT3 phosphorylation. CCK-8 activates PI3K via SRC and RhoA, which leads to phosphorylation of STAT3, suggesting that PI3K is central to the synergistic leptin/CCK STAT3 phosphorylation. The mitogen-activated protein kinase (MAPK) inhibitor PD98059 had no effect on leptin and CCK-8 synergism, suggesting that the leptin/CCK-8-stimulated MAPK/ extracellular signal-regulated kinase 1/2 pathway was not involved in STAT3 phosphorylation. STAT3 usually acts by stimulating the transcription of target genes, but the rapid electrophysiological effects suggest STAT3 may be involved in modifying the activity of K+ channels. CCKAR, CCK-A receptor; LRb, leptin receptor b; PKC, protein kinase C; JAK2, Janus kinase-2; IRS, insulin receptor substrate; SHP2, SH2 domain-containing tyrosine phosphatase 2; ERK, extracellular signal-regulated kinase; MEK, MAPK/ERK kinase; ATF-1, activating transcription factor-1; CRE, cAMP response element-binding protein; AP-1, activator protein-1. Adapted from Heldsinger et al.
